Pathway figure: Snail regulates Nanog status during the epithelial–mesenchymal transition via the Smad1/Akt/GSK3B signaling pathway in non-small-cell lung cancer
Paper: Snail regulates Nanog status during the epithelial–mesenchymal transition via the Smad1/Akt/GSK3β signaling pathway in non-small-cell lung cancer. Chen-Wei Liu, et al. Oncotarget. 2014 Jun;5(11):3880-3894. PMC4116528, Figure 9
Possible Homo sapiens genes, matched automatically to the figure's text: SMAD1, GSK3B, NANOG

Caption: . Diagram showing the induction of stem cell-like properties by Snail via the activation of the Smad1/Akt/GSK3β pathway and subsequent upregulation of Nanog expression.
